Organism: Shewanella woodyi (strain ATCC 51908 / MS32)

Member: Acyl transferase, gene luxD (Swoo_3634), UniProt B1KD61, EC 2.3.1.-
  Function: Acyl transferase is part of the fatty acid reductase system required for aldehyde biosynthesis; it produces fatty acids for the luminescent reaction.
  Evidence for the pathway: by sequence model

Pathway: fatty acid reduction for biolumincescence (lipid metabolism) in Shewanella woodyi (strain ATCC 51908 / MS32).
